Uncharacterized transporter yeaV (yeaV, Z2844, UniProt P0ABD2)

Organism: Escherichia coli K-12 MG1655
Location: Cell inner membrane; Multi-pass membrane protein (Probable)
General function: Involved in transporter activity
Specific function: Specific function unknown

Gene Ontology:
Component: cell part; membrane
Function: transporter activity
Process: establishment of localization; transport

References:
PMID 11258796, PMID 11206551